Organism: Shewanella halifaxensis (strain HAW-EB4)

Sub-pathway: CoA from (R)-pantothenate
Step 1 of 5: Pantothenate kinase, gene coaA (Shal_4149), UniProt B0TM27, EC 2.7.1.33
  (R)-pantothenate + ATP = (R)-4'-phosphopantothenate + ADP + H(+) [RHEA:16373]
  Location: Cytoplasm
  Evidence for the pathway: by sequence model
Step 4 of 5: Phosphopantetheine adenylyltransferase, gene coaD (Shal_0135), UniProt B0TMZ9, EC 2.7.7.3
  (R)-4'-phosphopantetheine + ATP + H(+) = 3'-dephospho-CoA + diphosphate [RHEA:19801]
  Cofactors: Mg(2+)
  Location: Cytoplasm
  Function: Reversibly transfers an adenylyl group from ATP to 4'-phosphopantetheine, yielding dephospho-CoA (dPCoA) and pyrophosphate.
  Evidence for the pathway: by sequence model

Pathway: coenzyme A biosynthesis (cofactor biosynthesis) in Shewanella halifaxensis (strain HAW-EB4).
